# 4-aminopyridine
Type: small molecule
Organism: Homo sapiens
Identifier: CHEBI:34385

Targets:
1. 4-aminopyridine (small molecule) down-regulates the activity of KCNJ13 by chemical inhibition. PMID 9620703